MNXR105980: Amino Acid-Polyamine-Organocation (APC)

Reaction: L-isoleucine [side 1] + L-citrulline [side 2] = L-isoleucine [side 2] + L-citrulline [side 1]
Mass and charge balanced. Transport between compartments.
Compounds:
- L-isoleucine (MNXM728337; chebi:58045), C6H13NO2, charge 0, SMILES CC[C@H](C)[C@H]([NH3+])C(=O)[O-]
- L-citrulline (MNXM732471; chebi:57743), C6H13N3O3, charge 0, SMILES NC(=O)NCCC[C@H]([NH3+])C(=O)[O-]
EC numbers: 2.A.3.8.15

The same reaction in each source database:
- BiGG r2071 (Amino Acid-Polyamine-Organocation (APC)): L-Citrulline [cytosol] + L-Isoleucine [extracellular] = L-Isoleucine [cytosol] + L-Citrulline [extracellular]
